Curated chemical-gene interactions, Comparative Toxicogenomics Database
Organism: organism not stated

The compound analog results in increased expression of mRNA:
- GLI1, GLI2, PTCH1 (PMID 24973920)

Interactions in context:
- the compound analog promotes the reaction [BRD4 protein binds to GLI1 protein] (PMID 24973920)
- the compound analog promotes the reaction [BRD4 protein binds to GLI2 protein] (PMID 24973920)
- BRD4 mutant form inhibits the reaction [the compound analog results in increased expression of GLI1 mRNA] (PMID 24973920)
- BRD4 mutant form inhibits the reaction [the compound analog results in increased expression of GLI2 mRNA] (PMID 24973920)
- BRD4 mutant form inhibits the reaction [the compound analog results in increased expression of PTCH1 mRNA] (PMID 24973920)
- (+)-JQ1 compound inhibits the reaction [the compound analog promotes the reaction [BRD4 protein binds to GLI1 protein]] (PMID 24973920)
- (+)-JQ1 compound inhibits the reaction [the compound analog promotes the reaction [BRD4 protein binds to GLI2 protein]] (PMID 24973920)
- HhAntag691 inhibits the reaction [the compound analog results in increased expression of GLI1 mRNA] (PMID 24973920)
- (+)-JQ1 compound inhibits the reaction [the compound analog results in increased expression of GLI1 mRNA] (PMID 24973920)
- SANT-1 compound inhibits the reaction [the compound analog results in increased expression of GLI1 mRNA] (PMID 24973920)
- sonidegib inhibits the reaction [the compound analog results in increased expression of GLI1 mRNA] (PMID 24973920)
- (+)-JQ1 compound inhibits the reaction [the compound analog results in increased expression of GLI2 mRNA] (PMID 24973920)
- (+)-JQ1 compound inhibits the reaction [the compound analog results in increased expression of PTCH1 mRNA] (PMID 24973920)

Compound: 1,4-diaminocyclohexane (MeSH C088969)
